7-(3-amino-2,5-dihydroxyphenyl)-7-hydroxy-2,6-dimethyl-3,5-dioxoheptanoyl-[chaxamycin PKS] (cpd48961) in ModelSEED biochemistry

formula C29H43N4O14PR2S, charge 0; SMILES *[NH2+][C@@H](COP(=O)([O-])OCC(C)(C)[C@@H](O)C(=O)NCCC(=O)NCCSC(=O)C(C)C(=O)CC(=O)C(C)C(O)c1cc(O)cc(N)c1O)C(*)=O

MetaCyc Tetraketide-OH-Chaxamycin-PKS

Formed in:
- NADPH + O2 + H+ + a tetraketide-[chaxamycin PKS] <=> H2O + NADP + 7-(3-amino-2,5-dihydroxyphenyl)-7-hydroxy-2,6-dimethyl-3,5-dioxoheptanoyl-[chaxamycin PKS] (rxn57940)
Consumed in:
- Acceptor + 7-(3-amino-2,5-dihydroxyphenyl)-7-hydroxy-2,6-dimethyl-3,5-dioxoheptanoyl-[chaxamycin PKS] <=> Donor-H2 + 7-(5-amino-3,6-dioxocyclohexa-1,4-dien-1-yl)-7-hydroxy-2,6-dimethyl-3,5-dioxoheptanoyl-[chaxamycin PKS] (rxn57660)